# molybdopterin adenylyltransferase (Molybdopterin adenylyltransferase, mog, UniProt P0AF03)

Organism: Escherichia coli K-12
Cofactors: Magnesium
EC: 2.7.7.75
Copies in the complex: 3

## Function
Involved in Mo-molybdopterin cofactor biosynthetic process. Catalyzes the adenylation of molybdopterin as part of the biosynthesis of the molybdenum-cofactor.

## Reactions catalysed
Molybdopterin + Adenosine triphosphate + Hydrogen Ion => Pyrophosphate + Adenylyl-molybdopterin